Candidate Homo sapiens genes, from OCR of the figure and alias matching: PTK2, SPRY2, EIF2AK3, SPRY1, SPRY4, MAPK1, MAPK3, VTN, PLAUR, SPRY3

Caption: Schematic model of the proposed mechanism for SPRY1 promotion of lysosomal degradation of uPAR and inhibition of uPAR-mediated cell adhesion and proliferation. First, upregulation of SPRY1 could inhibit growth factor receptor signaling pathway and inhibit Raf/MEK/ERK-induced proliferation. On the other hand, SPRY1 interacts with uPAR to trigger degradation of uPAR via the lysosomal pathway, and then decrease the amount of uPAR recycled back to the cell surface. Cell surface uPAR decrease not only reduces adhesion functions, but also inhibits activation of FAK and ERK, which finally inhibits cell proliferation.
Paper: SPRY1 promotes the degradation of uPAR and inhibits uPAR-mediated cell adhesion and proliferation. Xiufeng Liu, et al. Am J Cancer Res. 2014;4(6):683-697. PMC4266704, Figure 7
Pathway figure: Proposed mechanism for SPRY1 promotion of lysosomal degradation of uPAR and inhibition of uPAR-mediated cell adhesion and proliferation
